# FruR regulon

Organism: Bifidobacterium adolescentis ATCC 15703
Source: RegPrecise 3
Regulator type: Transcription factor
Size: 2 genes in 1 operons
Method: comparative genomics reconstruction; positions are relative to the first gene's start codon

Regulated operons:
Operon fruR-fruK
  Site: ATCAATTAACGGCGTTAATATAT at -68 (score 7.1)
  fruR (BAD_1095): Transcriptional regulator of fructose utilization, ROK family
  fruK (BAD_1096): Fructokinase (EC 2.7.1.4)

Biological process: Fructose utilization
Regulator family: ROK
Regulator locus tag: BAD_1095
Regulog: FruR - Bifidobacteriaceae
